Subunit: AIFM1
Organism: Homo sapiens

Complexes listed under this subunit:
AIFM1 x2, AK2 [PDB; PDB:9fl7, PDB:9gr0]
AIFM1 x4 [PDB; PDB:4bur, PDB:5fs9, PDB:8d3o, PDB:8d3k, PDB:8d3i, PDB:8d3n, PDB:5kvh, PDB:8d3h]